3 reactions in ModelSEED biochemistry, ordered through shared intermediates.

1. Nicotinate ribonucleotide + 5-methyl-1H-benzimidazole <=> H+ + Niacin + 5-methylbenzimidazole ribotide phosphate
  unnamed reaction, rxn46713
2. Adenosylcobinamide-GDP + 5-methylbenzimidazole ribotide phosphate <=> 2 H+ + GMP + 5-methylbenzimidazolyl cobamide 5'-phosphate
  unnamed reaction, rxn45110
3. H2O + 5-methylbenzimidazolyl cobamide 5'-phosphate <=> Phosphate + 5-methylbenzimidazolyl cobamide
  unnamed reaction, rxn47805

Name of this MetaCyc pathway: 5-methylbenzimidazolyl adenosylcobamide biosynthesis from adenosylcobinamide-GDP
Classes: Adenosylcobamide Biosynthesis; Cobamide de novo Biosynthesis; Cobamide Biosynthesis; Vitamin Biosynthesis; Cofactor, Prosthetic Group, Electron Carrier, and Vitamin Biosynthesis